Type: synthetic organic

Targets:
1. Arginase I [ARG1] (inhibitor, inhibition; pIC50 6.7; human; PMID 23472952)
2. Arginase II [ARG2] (inhibitor, inhibition; pIC50 6.3; human; PMID 23472952)

Ligand: compound 9 [PMID: 23472952]